CHRNB1 (cholinergic receptor, nicotinic, beta 1 (muscle))
Signalling relations curated in SPIKE. Organism: Homo sapiens.

Upstream: ABL1 activates (+) CHRNB1 by phosphorylation [Colicelli 2010, PMID 20841568] [ 0, PMID 15340048]
Interacts with: COPS6 (IP) [PMID 16169070]